zinc chromate (part 4 of 6)
Homo sapiens, Comparative Toxicogenomics Database, MeSH C023616

- [zinc chromate results in increased abundance of chromium hexavalent ion] which results in decreased expression of MIR3920 mRNA (PMID 35101437)
- [zinc chromate results in increased abundance of chromium hexavalent ion] which results in decreased expression of MIR4284 mRNA (PMID 35101437)
- [zinc chromate results in increased abundance of chromium hexavalent ion] which results in increased expression of MIR4289 mRNA (PMID 35101437)
- [zinc chromate results in increased abundance of chromium hexavalent ion] which results in increased expression of MIR4429 mRNA (PMID 35101437)
- [zinc chromate results in increased abundance of chromium hexavalent ion] which affects the expression of MIR4436B1 mRNA (PMID 35101437)
- [zinc chromate results in increased abundance of chromium hexavalent ion] which affects the expression of MIR4436B2 mRNA (PMID 35101437)
- [zinc chromate results in increased abundance of chromium hexavalent ion] which results in increased expression of MIR4439 mRNA (PMID 35101437)
- [zinc chromate results in increased abundance of chromium hexavalent ion] which results in decreased expression of MIR4440 mRNA (PMID 35101437)
- [zinc chromate results in increased abundance of chromium hexavalent ion] which results in decreased expression of MIR4443 mRNA (PMID 35101437)
- [zinc chromate results in increased abundance of chromium hexavalent ion] which affects the expression of MIR4446 mRNA (PMID 35101437)
- [zinc chromate results in increased abundance of chromium hexavalent ion] which results in increased expression of MIR4448 mRNA (PMID 35101437)
- [zinc chromate results in increased abundance of chromium hexavalent ion] which results in decreased expression of MIR4449 mRNA (PMID 35101437)
- [zinc chromate results in increased abundance of chromium hexavalent ion] which results in decreased expression of MIR4451 mRNA (PMID 35101437)
- [zinc chromate results in increased abundance of chromium hexavalent ion] which results in decreased expression of MIR4454 mRNA (PMID 35101437)
- [zinc chromate results in increased abundance of chromium hexavalent ion] which results in decreased expression of MIR4472-2 mRNA (PMID 35101437)
- [zinc chromate results in increased abundance of chromium hexavalent ion] which affects the expression of MIR4479 mRNA (PMID 35101437)
- [zinc chromate results in increased abundance of chromium hexavalent ion] which results in decreased expression of MIR4497 mRNA (PMID 35101437)
- [zinc chromate results in increased abundance of chromium hexavalent ion] which results in decreased expression of MIR4521 mRNA (PMID 35101437)
- [zinc chromate results in increased abundance of chromium hexavalent ion] which affects the expression of MIR4522 mRNA (PMID 35101437)
- [zinc chromate results in increased abundance of chromium hexavalent ion] which results in increased expression of MIR4642 mRNA (PMID 35101437)
- [zinc chromate results in increased abundance of chromium hexavalent ion] which results in increased expression of MIR4653 mRNA (PMID 35101437)
- [zinc chromate results in increased abundance of chromium hexavalent ion] which results in increased expression of MIR4676 mRNA (PMID 35101437)
- [zinc chromate results in increased abundance of chromium hexavalent ion] which results in decreased expression of MIR4682 mRNA (PMID 35101437)
- [zinc chromate results in increased abundance of chromium hexavalent ion] which results in increased expression of MIR4687 mRNA (PMID 35101437)
- [zinc chromate results in increased abundance of chromium hexavalent ion] which results in decreased expression of MIR4694 mRNA (PMID 35101437)
- [zinc chromate results in increased abundance of chromium hexavalent ion] which results in increased expression of MIR4695 mRNA (PMID 35101437)
- [zinc chromate results in increased abundance of chromium hexavalent ion] which affects the expression of MIR4699 mRNA (PMID 35101437)
- [zinc chromate results in increased abundance of chromium hexavalent ion] which results in increased expression of MIR4700 mRNA (PMID 35101437)
- [zinc chromate results in increased abundance of chromium hexavalent ion] which results in increased expression of MIR4705 mRNA (PMID 35101437)
- [zinc chromate results in increased abundance of chromium hexavalent ion] which results in decreased expression of MIR4706 mRNA (PMID 35101437)
- [zinc chromate results in increased abundance of chromium hexavalent ion] which results in decreased expression of MIR4723 mRNA (PMID 35101437)
- [zinc chromate results in increased abundance of chromium hexavalent ion] which results in increased expression of MIR4740 mRNA (PMID 35101437)
- [zinc chromate results in increased abundance of chromium hexavalent ion] which results in decreased expression of MIR4741 mRNA (PMID 35101437)
- [zinc chromate results in increased abundance of chromium hexavalent ion] which results in decreased expression of MIR4746 mRNA (PMID 35101437)
- [zinc chromate results in increased abundance of chromium hexavalent ion] which results in decreased expression of MIR4749 mRNA (PMID 35101437)
- [zinc chromate results in increased abundance of chromium hexavalent ion] which results in decreased expression of MIR4762 mRNA (PMID 35101437)
- [zinc chromate results in increased abundance of chromium hexavalent ion] which results in increased expression of MIR4791 mRNA (PMID 35101437)
- [zinc chromate results in increased abundance of chromium hexavalent ion] which results in decreased expression of MIR4802 mRNA (PMID 35101437)
- [zinc chromate results in increased abundance of chromium hexavalent ion] which results in increased expression of MIR486-1 mRNA (PMID 35101437)
- [zinc chromate results in increased abundance of chromium hexavalent ion] which results in increased expression of MIR486-2 mRNA (PMID 35101437)
- [zinc chromate results in increased abundance of chromium hexavalent ion] which results in decreased expression of MIR498 mRNA (PMID 35101437)
- [zinc chromate results in increased abundance of chromium hexavalent ion] which results in increased expression of MIR5004 mRNA (PMID 35101437)
- [zinc chromate results in increased abundance of chromium hexavalent ion] which results in decreased expression of MIR500B mRNA (PMID 35101437)
- [zinc chromate results in increased abundance of chromium hexavalent ion] which results in increased expression of MIR508 mRNA (PMID 35101437)
- [zinc chromate results in increased abundance of chromium hexavalent ion] which results in decreased expression of MIR512-2 mRNA (PMID 35101437)
- [zinc chromate results in increased abundance of chromium hexavalent ion] which results in increased expression of MIR5188 mRNA (PMID 35101437)
- [zinc chromate results in increased abundance of chromium hexavalent ion] which results in decreased expression of MIR518D mRNA (PMID 35101437)
- [zinc chromate results in increased abundance of chromium hexavalent ion] which results in decreased expression of MIR519A2 mRNA (PMID 35101437)
- [zinc chromate results in increased abundance of chromium hexavalent ion] which results in decreased expression of MIR520B mRNA (PMID 35101437)
- [zinc chromate results in increased abundance of chromium hexavalent ion] which results in decreased expression of MIR521-1 mRNA (PMID 35101437)
- [zinc chromate results in increased abundance of chromium hexavalent ion] which results in decreased expression of MIR521-2 mRNA (PMID 35101437)
- [zinc chromate results in increased abundance of chromium hexavalent ion] which results in decreased expression of MIR526A2 mRNA (PMID 35101437)
- [zinc chromate results in increased abundance of chromium hexavalent ion] which results in decreased expression of MIR544B mRNA (PMID 35101437)
- [zinc chromate results in increased abundance of chromium hexavalent ion] which results in increased expression of MIR548A3 mRNA (PMID 35101437)
- [zinc chromate results in increased abundance of chromium hexavalent ion] which results in increased expression of MIR548AA2 mRNA (PMID 35101437)
- [zinc chromate results in increased abundance of chromium hexavalent ion] which results in decreased expression of MIR548AM mRNA (PMID 35101437)
- [zinc chromate results in increased abundance of chromium hexavalent ion] which affects the expression of MIR548AN mRNA (PMID 35101437)
- [zinc chromate results in increased abundance of chromium hexavalent ion] which results in increased expression of MIR548AQ mRNA (PMID 35101437)
- [zinc chromate results in increased abundance of chromium hexavalent ion] which results in decreased expression of MIR548AS mRNA (PMID 35101437)
- [zinc chromate results in increased abundance of chromium hexavalent ion] which results in increased expression of MIR548D2 mRNA (PMID 35101437)
- [zinc chromate results in increased abundance of chromium hexavalent ion] which results in decreased expression of MIR548F1 mRNA (PMID 35101437)
- [zinc chromate results in increased abundance of chromium hexavalent ion] which results in decreased expression of MIR548F2 mRNA (PMID 35101437)
- [zinc chromate results in increased abundance of chromium hexavalent ion] which results in decreased expression of MIR548F3 mRNA (PMID 35101437)
- [zinc chromate results in increased abundance of chromium hexavalent ion] which results in increased expression of MIR548G mRNA (PMID 35101437)
- [zinc chromate results in increased abundance of chromium hexavalent ion] which results in decreased expression of MIR548H1 mRNA (PMID 35101437)
- [zinc chromate results in increased abundance of chromium hexavalent ion] which results in decreased expression of MIR548H4 mRNA (PMID 35101437)
- [zinc chromate results in increased abundance of chromium hexavalent ion] which results in decreased expression of MIR548O2 mRNA (PMID 35101437)
- [zinc chromate results in increased abundance of chromium hexavalent ion] which results in increased expression of MIR548X mRNA (PMID 35101437)
- [zinc chromate results in increased abundance of chromium hexavalent ion] which results in decreased expression of MIR549A mRNA (PMID 35101437)
- [zinc chromate results in increased abundance of chromium hexavalent ion] which results in increased expression of MIR551A mRNA (PMID 35101437)
- [zinc chromate results in increased abundance of chromium hexavalent ion] which results in decreased expression of MIR5579 mRNA (PMID 35101437)
- [zinc chromate results in increased abundance of chromium hexavalent ion] which results in decreased expression of MIR5585 mRNA (PMID 35101437)
- [zinc chromate results in increased abundance of chromium hexavalent ion] which results in decreased expression of MIR573 mRNA (PMID 35101437)
- [zinc chromate results in increased abundance of chromium hexavalent ion] which results in decreased expression of MIR577 mRNA (PMID 35101437)
- [zinc chromate results in increased abundance of chromium hexavalent ion] which results in decreased expression of MIR586 mRNA (PMID 35101437)
- [zinc chromate results in increased abundance of chromium hexavalent ion] which results in decreased expression of MIR607 mRNA (PMID 35101437)
- [zinc chromate results in increased abundance of chromium hexavalent ion] which results in increased expression of MIR6089 mRNA (PMID 35101437)
- [zinc chromate results in increased abundance of chromium hexavalent ion] which results in decreased expression of MIR615 mRNA (PMID 35101437)
- [zinc chromate results in increased abundance of chromium hexavalent ion] which results in decreased expression of MIR625 mRNA (PMID 35101437)
- [zinc chromate results in increased abundance of chromium hexavalent ion] which results in decreased expression of MIR6501 mRNA (PMID 35101437)
- [zinc chromate results in increased abundance of chromium hexavalent ion] which affects the expression of MIR651 mRNA (PMID 35101437)
- [zinc chromate results in increased abundance of chromium hexavalent ion] which results in increased expression of MIR6512 mRNA (PMID 35101437)
- [zinc chromate results in increased abundance of chromium hexavalent ion] which results in decreased expression of MIR6515 mRNA (PMID 35101437)
- [zinc chromate results in increased abundance of chromium hexavalent ion] which results in increased expression of MIR653 mRNA (PMID 35101437)
- [zinc chromate results in increased abundance of chromium hexavalent ion] which results in decreased expression of MIR663A mRNA (PMID 35101437)
- [zinc chromate results in increased abundance of chromium hexavalent ion] which results in decreased expression of MIR663B mRNA (PMID 35101437)
- [zinc chromate results in increased abundance of chromium hexavalent ion] which results in increased expression of MIR670 mRNA (PMID 35101437)
- [zinc chromate results in increased abundance of chromium hexavalent ion] which results in decreased expression of MIR6732 mRNA (PMID 35101437)
- [zinc chromate results in increased abundance of chromium hexavalent ion] which results in decreased expression of MIR6733 mRNA (PMID 35101437)
- [zinc chromate results in increased abundance of chromium hexavalent ion] which results in decreased expression of MIR6734 mRNA (PMID 35101437)
- [zinc chromate results in increased abundance of chromium hexavalent ion] which results in increased expression of MIR6781 mRNA (PMID 35101437)
- [zinc chromate results in increased abundance of chromium hexavalent ion] which affects the expression of MIR6789 mRNA (PMID 35101437)
- [zinc chromate results in increased abundance of chromium hexavalent ion] which results in increased expression of MIR6797 mRNA (PMID 35101437)
- [zinc chromate results in increased abundance of chromium hexavalent ion] which results in decreased expression of MIR6807 mRNA (PMID 35101437)
- [zinc chromate results in increased abundance of chromium hexavalent ion] which results in increased expression of MIR6824 mRNA (PMID 35101437)
- [zinc chromate results in increased abundance of chromium hexavalent ion] which results in increased expression of MIR6825 mRNA (PMID 35101437)
- [zinc chromate results in increased abundance of chromium hexavalent ion] which results in decreased expression of MIR6826 mRNA (PMID 35101437)
- [zinc chromate results in increased abundance of chromium hexavalent ion] which affects the expression of MIR6827 mRNA (PMID 35101437)
- [zinc chromate results in increased abundance of chromium hexavalent ion] which results in decreased expression of MIR6850 mRNA (PMID 35101437)
- [zinc chromate results in increased abundance of chromium hexavalent ion] which results in increased expression of MIR6880 mRNA (PMID 35101437)
- [zinc chromate results in increased abundance of chromium hexavalent ion] which results in decreased expression of MIR6881 mRNA (PMID 35101437)
- [zinc chromate results in increased abundance of chromium hexavalent ion] which results in increased expression of MIR6882 mRNA (PMID 35101437)
- [zinc chromate results in increased abundance of chromium hexavalent ion] which results in increased expression of MIR7108 mRNA (PMID 35101437)
- [zinc chromate results in increased abundance of chromium hexavalent ion] which results in increased expression of MIR7109 mRNA (PMID 35101437)
- [zinc chromate results in increased abundance of chromium hexavalent ion] which results in decreased expression of MIR7114 mRNA (PMID 35101437)
- [zinc chromate results in increased abundance of chromium hexavalent ion] which results in decreased expression of MIR760 mRNA (PMID 35101437)
- [zinc chromate results in increased abundance of chromium hexavalent ion] which results in increased expression of MIR7846 mRNA (PMID 35101437)
- [zinc chromate results in increased abundance of chromium hexavalent ion] which results in decreased expression of MIR7974 mRNA (PMID 35101437)
- [zinc chromate results in increased abundance of chromium hexavalent ion] which results in decreased expression of MIR8052 mRNA (PMID 35101437)
- [zinc chromate results in increased abundance of chromium hexavalent ion] which results in increased expression of MIR933 mRNA (PMID 35101437)
- [zinc chromate results in increased abundance of chromium hexavalent ion] which results in decreased expression of MIR937 mRNA (PMID 35101437)
- [zinc chromate results in increased abundance of chromium hexavalent ion] which results in decreased expression of MIR944 mRNA (PMID 35101437)
- [zinc chromate results in increased abundance of chromium hexavalent ion] which results in decreased expression of MKI67 mRNA (PMID 38479592)
- [zinc chromate results in increased abundance of chromium hexavalent ion] which results in increased expression of MLF1 mRNA (PMID 38479592)
- [zinc chromate results in increased abundance of chromium hexavalent ion] which results in increased expression of MMAA mRNA (PMID 38479592)
- [zinc chromate results in increased abundance of chromium hexavalent ion] which results in decreased expression of MMAB mRNA (PMID 38479592)
- [zinc chromate results in increased abundance of chromium hexavalent ion] which results in increased expression of MMADHC mRNA (PMID 38479592)
- [zinc chromate results in increased abundance of chromium hexavalent ion] which results in increased expression of MMP1 mRNA (PMID 38479592)
- [zinc chromate results in increased abundance of chromium hexavalent ion] which results in decreased expression of MND1 mRNA (PMID 38479592)
- [zinc chromate results in increased abundance of chromium hexavalent ion] which results in decreased expression of MPP2 mRNA (PMID 38479592)
- [zinc chromate results in increased abundance of chromium hexavalent ion] which results in decreased expression of MRM1 mRNA (PMID 38479592)
- [zinc chromate results in increased abundance of chromium hexavalent ion] which results in decreased expression of MSRA mRNA (PMID 38479592)
- [zinc chromate results in increased abundance of chromium hexavalent ion] which results in increased expression of MTATP6P1 mRNA (PMID 38479592)
- [zinc chromate results in increased abundance of chromium hexavalent ion] which results in decreased expression of MTFR2 mRNA (PMID 38479592)
- [zinc chromate results in increased abundance of chromium hexavalent ion] which results in decreased expression of MTHFD1 mRNA (PMID 38479592)
- [zinc chromate results in increased abundance of chromium hexavalent ion] which results in increased expression of MTUS1 mRNA (PMID 38479592)
- [zinc chromate results in increased abundance of chromium hexavalent ion] which affects the expression of MUC13 mRNA (PMID 38479592)
- [zinc chromate results in increased abundance of chromium hexavalent ion] which results in increased expression of MUC15 mRNA (PMID 38479592)
- [zinc chromate results in increased abundance of chromium hexavalent ion] which results in decreased expression of MX1 mRNA (PMID 38479592)
- [zinc chromate results in increased abundance of chromium hexavalent ion] which results in increased expression of MXI1 mRNA (PMID 38479592)
- [zinc chromate results in increased abundance of chromium hexavalent ion] which results in increased expression of MXRA5 mRNA (PMID 38479592)
- [zinc chromate results in increased abundance of chromium hexavalent ion] which results in decreased expression of MYBL2 mRNA (PMID 38479592)
- [zinc chromate results in increased abundance of chromium hexavalent ion] which results in decreased expression of MYH9 mRNA (PMID 38479592)
- [zinc chromate results in increased abundance of chromium hexavalent ion] which results in increased expression of MYLIP mRNA (PMID 38479592)
- [zinc chromate results in increased abundance of chromium hexavalent ion] which results in increased expression of NAA20 mRNA (PMID 38479592)
- [zinc chromate results in increased abundance of chromium hexavalent ion] which results in decreased expression of NAV2 mRNA (PMID 38479592)
- [zinc chromate results in increased abundance of chromium hexavalent ion] which results in increased expression of NBPF12 mRNA (PMID 38479592)
- [zinc chromate results in increased abundance of chromium hexavalent ion] which results in increased expression of NBPF19 mRNA (PMID 38479592)
- [zinc chromate results in increased abundance of chromium hexavalent ion] which results in increased expression of NBR1 mRNA (PMID 38479592)
- [zinc chromate results in increased abundance of chromium hexavalent ion] which results in decreased expression of NCAPD2 mRNA (PMID 38479592)
- [zinc chromate results in increased abundance of chromium hexavalent ion] which results in decreased expression of NCAPG2 mRNA (PMID 38479592)
- [zinc chromate results in increased abundance of chromium hexavalent ion] which results in decreased expression of NCAPH mRNA (PMID 38479592)
- [zinc chromate results in increased abundance of chromium hexavalent ion] which results in decreased expression of NCAPH2 mRNA (PMID 38479592)
- [zinc chromate results in increased abundance of chromium hexavalent ion] which results in decreased expression of NCKAP5 mRNA (PMID 38479592)
- [zinc chromate results in increased abundance of chromium hexavalent ion] which results in increased expression of NCOA4 mRNA (PMID 38479592)
- [zinc chromate results in increased abundance of chromium hexavalent ion] which results in decreased expression of NDC80 mRNA (PMID 38479592)
- [zinc chromate results in increased abundance of chromium hexavalent ion] which results in decreased expression of NDOR1 mRNA (PMID 38479592)
- [zinc chromate results in increased abundance of chromium hexavalent ion] which results in increased expression of NDRG1 mRNA (PMID 38479592)
- [zinc chromate results in increased abundance of chromium hexavalent ion] which results in increased expression of NECTIN4 mRNA (PMID 38479592)
- [zinc chromate results in increased abundance of chromium hexavalent ion] which results in decreased expression of NEIL3 mRNA (PMID 38479592)
- [zinc chromate results in increased abundance of chromium hexavalent ion] which results in decreased expression of NEK2 mRNA (PMID 38479592)
- [zinc chromate results in increased abundance of chromium hexavalent ion] which results in decreased expression of NEK3 mRNA (PMID 38479592)
- [zinc chromate results in increased abundance of chromium hexavalent ion] which results in decreased expression of NEURL1 mRNA (PMID 38479592)
- [zinc chromate results in increased abundance of chromium hexavalent ion] which results in decreased expression of NEURL1B mRNA (PMID 38479592)
- [zinc chromate results in increased abundance of chromium hexavalent ion] which results in increased expression of NGDN mRNA (PMID 38479592)
- [zinc chromate results in increased abundance of chromium hexavalent ion] which results in decreased expression of NKX2-3 mRNA (PMID 38479592)
- [zinc chromate results in increased abundance of chromium hexavalent ion] which results in increased expression of NLRP3 mRNA (PMID 38479592)
- [zinc chromate results in increased abundance of chromium hexavalent ion] which results in decreased expression of NPM3 mRNA (PMID 38479592)
- [zinc chromate results in increased abundance of chromium hexavalent ion] which results in decreased expression of NPTX1 mRNA (PMID 38479592)
- [zinc chromate results in increased abundance of chromium hexavalent ion] which results in increased expression of NQO1 mRNA (PMID 38479592)
- [zinc chromate results in increased abundance of chromium hexavalent ion] which results in decreased expression of NRGN mRNA (PMID 38479592)
- [zinc chromate results in increased abundance of chromium hexavalent ion] which results in decreased expression of NRM mRNA (PMID 38479592)
- [zinc chromate results in increased abundance of chromium hexavalent ion] which results in increased expression of NT5C3A mRNA (PMID 38479592)
- [zinc chromate results in increased abundance of chromium hexavalent ion] which results in increased expression of NT5E mRNA (PMID 38479592)
- [zinc chromate results in increased abundance of chromium hexavalent ion] which results in decreased expression of NTN4 mRNA (PMID 38479592)
- [zinc chromate results in increased abundance of chromium hexavalent ion] which results in decreased expression of NUAK2 mRNA (PMID 38479592)
- [zinc chromate results in increased abundance of chromium hexavalent ion] which results in decreased expression of NUDT18 mRNA (PMID 38479592)
- [zinc chromate results in increased abundance of chromium hexavalent ion] which results in decreased expression of NUDT8 mRNA (PMID 38479592)
- [zinc chromate results in increased abundance of chromium hexavalent ion] which results in decreased expression of NUP210 mRNA (PMID 38479592)
- [zinc chromate results in increased abundance of chromium hexavalent ion] which results in increased expression of NUPR1 mRNA (PMID 38479592)
- [zinc chromate results in increased abundance of chromium hexavalent ion] which results in decreased expression of NUSAP1 mRNA (PMID 38479592)
- [zinc chromate results in increased abundance of chromium hexavalent ion] which results in decreased expression of NXPH3 mRNA (PMID 38479592)
- [zinc chromate results in increased abundance of chromium hexavalent ion] which results in decreased expression of NXT1 mRNA (PMID 38479592)
- [zinc chromate results in increased abundance of chromium hexavalent ion] which results in decreased expression of OAS3 mRNA (PMID 38479592)
- [zinc chromate results in increased abundance of chromium hexavalent ion] which results in decreased expression of OASL mRNA (PMID 38479592)
- [zinc chromate results in increased abundance of chromium hexavalent ion] which results in decreased expression of OBSL1 mRNA (PMID 38479592)
- [zinc chromate results in increased abundance of chromium hexavalent ion] which results in decreased expression of OGDH mRNA (PMID 38479592)
- [zinc chromate results in increased abundance of chromium hexavalent ion] which results in increased expression of OLAH mRNA (PMID 38479592)
- [zinc chromate results in increased abundance of chromium hexavalent ion] which results in decreased expression of OR2W3 mRNA (PMID 38479592)
- [zinc chromate results in increased abundance of chromium hexavalent ion] which results in decreased expression of ORC1 mRNA (PMID 38479592)
- [zinc chromate results in increased abundance of chromium hexavalent ion] which results in decreased expression of ORC6 mRNA (PMID 38479592)
- [zinc chromate results in increased abundance of chromium hexavalent ion] which results in increased expression of OSBPL1A mRNA (PMID 38479592)
- [zinc chromate results in increased abundance of chromium hexavalent ion] which results in increased expression of OSBPL3 mRNA (PMID 38479592)
- [zinc chromate results in increased abundance of chromium hexavalent ion] which results in increased expression of OSGIN1 mRNA (PMID 38479592)
- [zinc chromate results in increased abundance of chromium hexavalent ion] which results in increased expression of OSTC mRNA (PMID 38479592)
- [zinc chromate results in increased abundance of chromium hexavalent ion] which results in increased expression of OXR1 mRNA (PMID 38479592)
